Curated chemical-gene interactions, Comparative Toxicogenomics Database
Organism: Homo sapiens

Effects on cell and tissue processes:
- the compound results in decreased cell population proliferation, in Caco-2 Cells (PMID 26327680)

Compound: chloroacetic acid (MeSH C006972)
